CENPK: pathway-derived functional interactions
Reactome functional interaction network. Organism: Homo sapiens.

- CENPK is acted on by [catalysis, same complex, shared input] PLK1.
- CENPK is acted on by [catalysis] CCNB1, CCNB2, CDK1, ESPL1.
- CENPK is functionally linked, without direction, to [same complex, same reaction, shared input] CDC42, DIAPH2.
- CENPK is functionally linked, without direction, to [same complex, shared input] AHCTF1, AURKB, B9D2, BIRC5, BUB1, BUB1B, BUB3, CDC20, CDCA5, CDCA8, CENPA, CENPC, CENPE, CENPF, CENPH, CENPI, CENPL, CENPM, CENPN, CENPO, CENPP, CENPQ, CENPS, CENPT, CENPU, CKAP5, CLASP1, CLASP2, CLIP1, DSN1, DYNC1H1, DYNC1I1, DYNC1I2, DYNC1LI1, DYNC1LI2, DYNLL1, DYNLL2, EML4, ERCC6L, H4C1, HJURP, INCENP, ITGB3BP, KIF18A, KIF2A, KIF2B, KIF2C, KNL1, KNTC1, MAD1L1, MAD2L1, MAPRE1, MIS12, MIS18A, MIS18BP1, NDC80, NDE1, NDEL1, NPM1, NSL1, NUDC, NUF2, NUP107, NUP133, NUP160, NUP37, NUP43, NUP85, NUP98, OIP5, PAFAH1B1, PDS5A, PDS5B, PMF1, PPP1CC, RAD21, RANBP2, RANGAP1, RBBP4, RBBP7, RCC2, RPS27, RSF1, RUVBL1, SEC13, SEH1L, SGO1, SGO2, SKA1, SKA2, SMARCA5, SMC1A, SMC3, SPC24, SPC25, SPDL1, STAG1, STAG2, TAOK1, WAPL, XPO1, ZW10, ZWILCH, ZWINT.
- CENPK is functionally linked, without direction, to [same complex] CENPW, CENPX.